Pictorial representation of p53 pathway regulated by E3 ligases and DUBs
Delineating Crosstalk Mechanisms of the Ubiquitin Proteasome System That Regulate Apoptosis. Ishita Gupta, et al. Front Cell Dev Biol. 2018;6:11. PMC5811474, Figure 6

Pictorial representation of p53 pathway regulated by E3 ligases and DUBs. p53 is a transcription factor involved in apoptosis in response to stress signals. p53-p300 interaction is inhibited by MDM2, thus reducing p53 activity. p53-mediated apoptosis signaling is regulated by many E3 ligases and DUBs shown as red ovals.

Possible Homo sapiens genes, matched automatically to the figure's text: CHFR, TRIM13, USP2, MDM2, HIPK2, TRIM28, ATM, PHF1, PHF20, UBE4B, RFWD3, RNF43, TRIM25, USP4, BAX, FAS, ZBTB33, USP24, USP42, SP2, TOPORS, USP11
